Pathway figure: Diagram showing the regulation of dopaminergic neuronal differentiation of human neural stem cells (hNSCs)
Paper: PTEN Promotes Dopaminergic Neuronal Differentiation Through Regulation of ERK-Dependent Inhibition of S6K Signaling in Human Neural Stem Cells. Jeong Eun Lee, et al. Stem Cells Transl Med. 2016 Oct;5(10):1319-1329. PMC5031174, F7
Text mining of the figure suggests these Homo sapiens genes: IRS1, PTEN, MTOR

Caption: Diagram showing the regulation of dopaminergic neuronal differentiation of human neural stem cells (hNSCs). ERK signaling is one of the effectors downstream of PTEN signaling. We showed that PTEN blocks ERK signaling and that ERK promotes dopaminergic neuronal differentiation through S6K signaling pathway in hNSCs. Abbreviations: DA, dopaminergic; ERK, extracellular signal-regulated kinase; FGF, fibroblast growth factor; mTOR, mammalian target of rapamycin; p, phosphorylated; PTEN, phosphatase and tension homolog; S6K, S6 kinase.
